Pathway figure: Representation of the signaling pathways involved in B-cell clonogenicity induced by clonogenic vp17s
Paper: B-cell clonogenic activity of HIV-1 p17 variants is driven by PAR1-mediated EGF transactivation. Cinzia Giagulli, et al. Cancer Gene Ther. 2021;28(6):649-666. PMC8203498, F1
Candidate Homo sapiens genes, from OCR of the figure and alias matching: MSH2, EGFR, CDK2, RAF1, JAK1
Candidate Mus musculus genes, from OCR of the figure and alias matching: Msh2, gs, Gs, Egfr, Cdk2, Raf1, Jak1

Caption: Stimulation of B cells with NHL-a101 and NHL-a102 vp17s induces the activation of several signaling molecules involved in promoting cell survival, cell proliferation, cell cycle progression, G1/S and G2/M phase transition. STRING database and literature data mining were used to identify known and experimentally verified interactions. The several kinases involved in the pathway are represented by diamonds, the other proteins by ellipses. The proteins represented in cyan are the ones activated by both NHL-a101 and NHL-a102. The molecules activated by NHL-a101 are in magenta, the ones stimulated by NHL-a102 in yellow. PI3K: phosphatidylinositol-3-kinase; Akt: protein kinase B; CDK1: cyclin-dependent kinase 1; ABL1: tyrosine-protein kinase ABL1; CDK2: cyclin-dependent kinase 2; CDK4: cyclin-dependent kinase 4; CDK6: cyclin-dependent kinase 6; CHEK1: serine/threonine-protein kinase Chk1; CHEK2: serine/threonine-protein kinase Chk2; EGFR: epidermal growth factor receptor; eIF-2A: interferon-induced, double-stranded RNA-activated protein kinase; hMSH2: DNA mismatch repair protein Msh2; JAK-1: tyrosine-protein kinase JAK1; MAPK 8: mitogen-activated protein kinase 8; NPM: nucleophosmin; p53: cellular tumor antigen p53; PTP-1B: tyrosine-protein phosphatase non-receptor type 1; RAC1: ras-related C3 botulinum toxin substrate 1; RAF1: tyrosine-protein kinase JAK1; Rb: Retinoblastoma-associated protein; STAT1: signal transducer and activator of transcription 1-alpha/beta.
